DOLK (Homo sapiens): relations recorded in Comparative Toxicogenomics Database
Pathway Commons computed the links between genes from records about chemicals. Many just mean that two genes share a chemical or a treatment in the cited papers.

DOLK has its expression controlled by INS [PMID 28628672].
DOLK is affected by 2,2',4,4'-Tetrabromodiphenyl ether [PMID 19095052]; 3-isobutyl-1-methyl-7H-xanthine [PMID 28628672]; CGP 52608 [PMID 28238834]; Lactic Acid [PMID 30851411]; N(alpha)-methyl-L-tryptophan [PMID 31054353]; benzene [PMID 19162166]; bisphenol F [PMID 28628672]; cisplatin [PMID 27392435]; copper(II) sulfate [PMID 19549813]; cyclosporin A [PMID 25562108]; dexamethasone [PMID 28628672]; doxorubicin [PMID 29803840]; hydrogen peroxide [PMID 18951874, 20044591]; indometacin [PMID 28628672]; iron dichloride [PMID 35984750]; phenobarbital [PMID 19159669]; quercetin [PMID 21632981]; sodium arsenite [PMID 34032870]; theophylline [PMID 18951874]; urethane [PMID 28818685]; valproic acid [PMID 23179753].
DOLK is in a complex with RORA.